RPS2P48 (Homo sapiens): relations recorded in Comparative Toxicogenomics Database

RPS2P48 is affected by chloropicrin [PMID 26352163, 28476498]; temozolomide [PMID 31758290].